# propanoyl-CoA:glyoxylate C-propanoyltransferase (thioester-hydrolysing, 2-carboxyethyl-forming)
KEGG reaction R00932
Also called: 2-hydroxyglutarate glyoxylate-lyase (CoA-propanoylating)

Equation
2-Hydroxyglutarate + CoA <=> Propanoyl-CoA + H2O + Glyoxylate

Compounds
H2O (C00001, H2O)
CoA (C00010, C21H36N7O16P3S)
Glyoxylate (C00048, C2H2O3)
Propanoyl-CoA (C00100, C24H40N7O17P3S)
2-Hydroxyglutarate (C02630, C5H8O5)

Substrate-product pairs
CoA / Propanoyl-CoA (RC00004)
Glyoxylate / 2-Hydroxyglutarate (RC00308)

Pathways
C5-Branched dibasic acid metabolism (map00660)
Metabolic pathways (map01100)

Enzymes
4.1.3.10 Transferred to (EC 2.3.3.11)

Cross-references
RHEA: 19188
